GMP biosynthesis in Parabacteroides distasonis (strain ATCC 8503 / DSM 20701 / CIP 104284 / JCM 5825 / NCTC 11152)

Class: Purine metabolism

Sub-pathway: GMP from XMP (L-Gln route)
Step 1 of 1: GMP synthase [glutamine-hydrolyzing], gene guaA (BDI_1829), UniProt A6LD04, EC 6.3.5.2
  XMP + L-glutamine + ATP + H2O = GMP + L-glutamate + AMP + diphosphate + 2 H(+) [RHEA:11680]
  Function: Catalyzes the synthesis of GMP from XMP.
  Evidence for the pathway: by sequence model
